Organism: Mycolicibacterium paratuberculosis (strain ATCC BAA-968 / K-10) (Mycobacterium paratuberculosis)

Member: Phosphatidylglycerol--prolipoprotein diacylglyceryl transferase, gene lgt (MAP_1308), UniProt P60972, EC 2.5.1.145
  L-cysteinyl-[prolipoprotein] + a 1,2-diacyl-sn-glycero-3-phospho-(1'-sn-glycerol) = an S-1,2-diacyl-sn-glyceryl-L-cysteinyl-[prolipoprotein] + sn-glycerol 1-phosphate + H(+) [RHEA:56712]
  Location: Cell membrane; Multi-pass membrane protein
  Evidence for the pathway: by sequence model

Pathway: lipoprotein biosynthesis (diacylglyceryl transfer) (protein modification) in Mycolicibacterium paratuberculosis (strain ATCC BAA-968 / K-10) (Mycobacterium paratuberculosis).
